Organism: Aspergillus flavus NRRL3357

Genes, in cluster order
- cp2D (G4B84_005721; XP_041145389.1): amide bond synthetase Cp2D
- cp2C (G4B84_005722; XP_041145390.1): decarboxylase Cp2C
- cp2A (G4B84_005723; XP_041145391.1): 2OG-Fe(II)-dependent dioxygenase Cp2A
- cp2B (G4B84_005724; XP_041145392.1): ATP-grasp protein Cp2B

The cluster makes t-ES-L-Tyr-cadaverine (FunBGCs FBGC00765).